Ruspolinone
KEGG compound C10169

Properties
Formula: C14H19NO3
Exact mass: 249.1365
Mol weight: 249.31

Cross-references
CAS: 60890-27-9
PubChem: 12355
ChEBI: 8916
KNApSAcK: C00002070
J-GLOBAL: J244.990K
